dCMP (cpd00206) in ModelSEED biochemistry

formula C9H12N3O7P, charge -2, mass 306.0; SMILES Nc1ccn([C@H]2C[C@H](O)[C@@H](COP(=O)([O-])[O-])O2)c(=O)n1; InChIKey NCMVOABPESMRCP-SHYZEUOFSA-L

Synonyms: 2'-Deoxycytidine 5'-monophosphate; 2'-deoxy-5'-O-phosphonatocytidine; 2'-deoxycytidine 5'-monophosphate; 2'-deoxycytidine 5'-phosphate; 2'-deoxycytidine-5'-phosphate; Deoxycytidine monophosphate; Deoxycytidylate; Deoxycytidylic acid

KEGG C00239; MetaCyc DCMP; ChEBI 57566; BiGG dcmp

Formed in:
- ATP + Deoxycytidine <=> ADP + H+ + dCMP (rxn01220, EC 2.7.1.145, 2.7.1.74)
- H2O + dCDP => Phosphate + H+ + dCMP (rxn01221, EC 3.6.1.12, 3.6.1.6)
- H2O + dCTP => PPi + H+ + dCMP (rxn01222, EC 3.6.1.12, 3.6.1.65)
- NTP + Deoxycytidine <=> H+ + dCMP + NDP (rxn01668, EC 2.7.1.74)
- dCMP [inside] <=> dCMP [outside] (rxn08315)
- Deoxycytidine + Nucleoside-Triphosphates <=> H+ + dCMP + Nucleoside-Diphosphates (rxn19454, EC 2.7.1.74)
- H+ [outside] + dCMP [outside] <=> H+ [inside] + dCMP [inside] (rxn29859)
- CTP + Deoxycytidine <=> H+ + CDP + dCMP (rxn36681, EC 2.7.1.74)
- dATP + Deoxycytidine <=> H+ + dADP + dCMP (rxn36682, EC 2.7.1.74)
- dCTP + Deoxycytidine <=> H+ + dCMP + dCDP (rxn36683, EC 2.7.1.74)
- dGTP + Deoxycytidine <=> H+ + dCMP + dGDP (rxn36684, EC 2.7.1.74)
- dUTP + Deoxycytidine <=> H+ + dCMP + dUDP (rxn36685, EC 2.7.1.74)
- GTP + Deoxycytidine <=> GDP + H+ + dCMP (rxn36686, EC 2.7.1.74)
- ITP + Deoxycytidine <=> H+ + IDP + dCMP (rxn36687, EC 2.7.1.74)
- TTP + Deoxycytidine <=> H+ + dCMP + dTDP (rxn36688, EC 2.7.1.74)
- UTP + Deoxycytidine <=> UDP + H+ + dCMP (rxn36689, EC 2.7.1.74)
- ATP + Deoxycytidine => H+ + dCMP + dGDP (rxn38868, EC 2.7.1.74)
- 2 H2O + dCTP => 2 Phosphate + 2 H+ + dCMP (rxn42761)
Consumed in:
- H2O + H+ + dCMP => NH3 + dUMP (rxn01217, EC 3.5.4.12)
- H2O + dCMP => Phosphate + Deoxycytidine (rxn01218, EC 3.1.3.-, 3.1.3.5)
- ATP + dCMP <=> ADP + dCDP (rxn01219, EC 2.7.4.14, 2.7.4.25)
- H2O + 5-10-Methylenetetrahydrofolate + dCMP <=> Tetrahydrofolate + 5-Hydroxymethyldeoxycytidylate (rxn01223, EC 2.1.2.8)
- 5-10-Methylenetetrahydrofolate + dCMP => Dihydrofolate + Deoxy-5-methylcytidylate (rxn01224, EC 2.1.1.54)
- 337.2 ATP + 17.7 dCMP + 32.3 dAMP + 17.7 dGMP + 32.3 dTMP <=> 337.2 ADP + 337.2 Phosphate + 100 DNA (rxn11296)
- ADP + H+ + dCMP => dGTP + Deoxycytidine (rxn38867, EC 2.7.1.74)
- H2O + dCMP + METHYLENE-THF-GLU-N <=> 5-Hydroxymethyldeoxycytidylate + THF-GLU-N (rxn41931, EC 2.1.2.8)
- dCMP + METHYLENE-THF-GLU-N <=> Deoxy-5-methylcytidylate + DIHYDROFOLATE-GLU-N (rxn47912, EC 2.1.1.54)